MNXR135980: Phosphatidylserine decarboxylase (n-C12:0)

Reaction: CO2 (MNXM13) + phosphatidylethanolamine didodecanoyl (MNXM162980) = phosphatidylserine didodecanoyl (MNXM92575)
Not balanced or not checked.
Compounds:
- CO2 (MNXM13; chebi:16526), CO2, charge 0, SMILES O=C=O
- phosphatidylethanolamine didodecanoyl (MNXM162980; seedM:cpd15528)
- phosphatidylserine didodecanoyl (MNXM92575; seedM:cpd15552)
EC numbers: 4.1.1.65 (phosphatidylserine decarboxylase)

The same reaction in each source database:
- ModelSEED rxn09197 (Phosphatidylserine decarboxylase (n-C12:0); PSD120): 2 H+ + phosphatidylserine didodecanoyl = CO2 + phosphatidylethanolamine didodecanoyl
